MNXR189413: Quinoline:acceptor 2-oxidoreductase (hydroxylating)

Reaction: AH2 (MNXM1102421) + quinolin-2-ol (MNXM1442) = A (MNXM35) + quinoline (MNXM4096) + H2O (WATER)
Not balanced or not checked.
EC numbers: 1.3.99.17 (quinoline 2-oxidoreductase)

The same reaction in each source database:
- ModelSEED rxn11648 (Quinoline:acceptor 2-oxidoreductase (hydroxylating); R05152): H2O + Quinoline + A = 2(1H)-Quinolinone + AH2
- ModelSEED rxn39486 (Quinoline:acceptor 2-oxidoreductase (hydroxylating)): H2O + Quinoline + A = 2-Quinolone + AH2
